Katnal1 (MGI:MGI:2387638)
Organism: Mus musculus
Type: Gene Ontology causal activity model

Annotated activities:
- Katnal1 has microtubule severing ATPase activity [PMID 22654668]
- Katnal1 acts causally upstream of or within spermatogenesis [PMID 22654668]
- Katnal1 acts causally upstream of or within microtubule severing [PMID 22654668]
Other statements:
- Katnal1 (located in microtubule cytoskeleton (part of Sertoli cell)) [PMID 22654668]